AP-2 complex subunit beta-1
KEGG ortholog K11825
Symbol: AP2B1

Pathways
  Lysosome (map04142)
  Endocytosis (map04144)
  Synaptic vesicle cycle (map04721)
  Endocrine and other factor-regulated calcium reabsorption (map04961)
  Huntington disease (map05016)

Functional classification
  KEGG Orthology (KO) > Brite Hierarchies > Protein families: genetic information processing > Membrane trafficking
  Membrane trafficking > Endocytosis > Clathrin-mediated endocytosis > AP-2 complex

Genes in model organisms
  Homo sapiens (human): AP2B1
  Mus musculus (house mouse): Ap2b1
  Caenorhabditis elegans (nematode): apb-1
  Saccharomyces cerevisiae (budding yeast): APL1
  Rattus norvegicus (rat): Ap2b1
  Danio rerio (zebrafish): ap2b1

Cross-references
  TC: 9.B.278.1.4

References
  Ponnambalam S et al. Conservation and diversity in families of coated vesicle adaptins. J Biol Chem 265:4814-20 (1990) PMID:1969413
  Lau AW and Chou MM. The adaptor complex AP-2 regulates post-endocytic trafficking through the non-clathrin Arf6-dependent endocytic pathway. J Cell Sci 121:4008-17 (2008) doi:10.1242/jcs.033522
